Pcm1 (MGI:MGI:1277958)
GO-CAM causal activity model. Organism: Mus musculus.

Annotated activities:
- Pcm1 acts causally upstream of or within protein localization to centrosome (primary input C2cd3) [mutant phenotype: PMID 24469809]
- Pcm1 acts causally upstream of or within protein localization to centrosome [mutant phenotype: PMID 20152126]
- Pcm1 acts causally upstream of or within neuron migration (occurs in cerebral cortex) [mutant phenotype: PMID 18762586]
- Pcm1 acts causally upstream of or within interkinetic nuclear migration (occurs in brain) [mutant phenotype: PMID 20152126]
- Pcm1 acts causally upstream of or within social behavior [mutant phenotype: PMID 25697395]
- Pcm1 acts causally upstream of or within microtubule anchoring at centrosome [mutant phenotype: PMID 20152126]
- Pcm1 acts causally upstream of or within neuronal stem cell population maintenance (occurs in extraembryonic component) [mutant phenotype: PMID 20152126]
- Pcm1 acts causally upstream of or within protein localization to organelle [mutant phenotype: PMID 27979967]
- Pcm1 has protein binding; input Sdccag8 [physical interaction: PMID 25088364]
- Pcm1 has protein binding; input Bbs1 [physical interaction: PMID 27979967]
- Pcm1 has protein binding; input Hook3; occurs in extraembryonic component [physical interaction: PMID 20152126]
- Pcm1 has protein binding; input C2cd3 [physical interaction: PMID 24469809]
- Pcm1 has protein binding; input Dzip1 [physical interaction: PMID 27979967]
- Pcm1 has protein binding; input PR:000049973 [physical interaction: PMID 27979967]
- Pcm1 has protein binding; input Bbs4 [physical interaction: PMID 27979967]
Other statements:
- Pcm1 (located in apical part of cell (part of early embryo; part of blastoderm cell)) [direct assay: PMID 22333836]
- Pcm1 (located in centriolar satellite) [direct assay: PMID 27979967]
- Pcm1 (located in centriole (part of neuron)) [direct assay: PMID 21985783]
- Pcm1 (located in centrosome) [sequence orthology: PMID 24421332]
- Pcm1 (located in ciliary basal body (part of camera-type eye photoreceptor cell; part of retina)) [direct assay: PMID 22031837]
- Pcm1 (located in pericentriolar material (part of cochlear inner hair cell; part of cochlea)) [direct assay: PMID 23533177]
- Pcm1 (part of protein-containing complex) [sequence orthology: PMID 24421332]